A compound

Properties:
Formula: C22H14O6
Exact mass: 374.0790
Mol weight: 374.34

Name of this compound: Diospyrin
KEGG compound C10332

Cross-references:
CAS: 28164-57-0
PubChem: 12518
KNApSAcK: C00002816
NIKKAJI: J21.593G
